A KEGG ortholog group

[Pathways]
- Axon regeneration (map04361)

Name of this ortholog: Ras-associated and pleckstrin homology domains-containing protein 1
KEGG ortholog K23488
Symbol: RAPH1

[Genes in model organisms]
- Homo sapiens (human): RAPH1
- Mus musculus (house mouse): Raph1
- Drosophila melanogaster (fruit fly): pico
- Caenorhabditis elegans (nematode): mig-10
- Rattus norvegicus (rat): Raph1
- Danio rerio (zebrafish): raph1a, raph1b

[References]
- Hadano S et al. A gene encoding a putative GTPase regulator is mutated in familial amyotrophic lateral sclerosis 2. Nat Genet 29:166-73 (2001) doi:10.1038/ng1001-166
